Water Pollutants, Chemical
Dreissena polymorpha, Comparative Toxicogenomics Database, MeSH D014874

Water Pollutants, Chemical results in decreased activity of protein:
- CAT (PMID 17186575)

Effects on cell and tissue processes:
- Water Pollutants, Chemical affects cell population proliferation, in Gills (PMID 23681738)
- Water Pollutants, Chemical results in decreased glutathione biosynthetic process, in Gills (PMID 17186575)
- Water Pollutants, Chemical results in decreased glutathione transferase activity, in Gills (PMID 17186575)
- Water Pollutants, Chemical results in decreased NADH dehydrogenase activity, in Gills (PMID 17186575)
- Water Pollutants, Chemical affects regulation of DNA-templated transcription, in Gills (PMID 23681738)
